A compound

Properties
Formula: C7H4Cl2O2
Exact mass: 189.9588
Mol weight: 191.01

Reactions
CoA + ATP + this compound <=> Diphosphate + 2,4-Dichlorobenzoyl-CoA + AMP (R05451, EC 6.2.1.-)

Pathways
Fluorobenzoate degradation (map00364)
Metabolic pathways (map01100)
Microbial metabolism in diverse environments (map01120)

The compound described above: 2,4-Dichlorobenzoate
KEGG compound C06670
Also called: 2,4-Dichlorobenzoic acid

Cross-references
CAS: 50-84-0
PubChem: 8895
ChEBI: 30748
KNApSAcK: C00042066
NIKKAJI: J55.459F
